aspartate 4-decarboxylase
EC 4.1.1.12
Class: Lyases > Carbon-carbon lyases > Carboxy-lyases
Systematic name: L-aspartate 4-carboxy-lyase (L-alanine-forming)
Also called: desulfinase; aminomalonic decarboxylase; aspartate beta-decarboxylase; aspartate omega-decarboxylase; aspartic omega-decarboxylase; aspartic beta-decarboxylase; L-aspartate beta-decarboxylase; cysteine sulfinic desulfinase; L-cysteine sulfinate acid desulfinase; L-aspartate 4-carboxy-lyase

Reaction
L-aspartate = L-alanine + CO2

Reactions in KEGG
3-Sulfino-L-alanine <=> L-Alanine + Sulfur dioxide (R00863)
L-Aspartate <=> L-Alanine + CO2 (R00397)

Substrates
L-aspartate

Products
L-alanine; CO2

Pathways
Alanine, aspartate and glutamate metabolism (map00250)
Cysteine and methionine metabolism (map00270)
Metabolic pathways (map01100)

Comment
A pyridoxal-phosphate protein. Also catalyses the decarboxylation of aminomalonate (formerly listed as EC 4.1.1.10), and the desulfination of 3-sulfino-L-alanine to sulfite and alanine.

Orthologs
aspartate 4-decarboxylase (asdA, K09758)

History
EC 4.1.1.12 created 1961, modified 1976 (EC 4.1.1.10 created 1961, incorporated 1972)

References
Kakimoto T et al. Crystalline L-aspartate beta-decarboxylase of Pseudomonas dacunhae. I. Crystallization and some physiocochemical properties. J Biol Chem 244:353-8 (1969) PMID:5773301
NOVOGRODSKY A and MEISTER A. CONTROL OF ASPARTATE BETA-DECARBOXYLASE ACTIVITY BY TRANSAMINATION. J Biol Chem 239:879-88 (1964) PMID:14154469
Palekar AG et al. Inhibition of aspartate beta-decarboxylase by aminomalonate. Stereospecific decarboxylation of aminomalonate to glycine. Biochemistry 9:2310-5 (1970) PMID:5424207
WILSON EM and KORNBERG HL. PROPERTIES OF CRYSTALLINE L-ASPARTATE 4-CARBOXY-LYASE FROM ACHROMOBACTER SP. Biochem J 88:578-87 (1963) PMID:14071532
